Organism: Homo sapiens
Category: Metabolite Pathway / Drug Action

Description:
Cyproheptadine is a first-generation piperidine H1-antihistamine. H1-antihistamines interfere with the agonist action of histamine at the H1 receptor and are administered to attenuate inflammatory process in order to treat conditions such as allergic rhinitis, allergic conjunctivitis, and urticaria. Reducing the activity of the NF-κB immune response transcription factor through the phospholipase C and the phosphatidylinositol (PIP2) signalling pathways also decreases antigen presentation and the expression of pro-inflammatory cytokines, cell adhesion molecules, and chemotactic factors. Furthermore, lowering calcium ion concentration leads to increased mast cell stability which reduces further histamine release. First-generation antihistamines readily cross the blood-brain barrier and cause sedation and other adverse central nervous system (CNS) effects (e.g. nervousness and insomnia). Second-generation antihistamines are more selective for H1-receptors of the peripheral nervous system (PNS) and do not cross the blood-brain barrier. Consequently, these newer drugs elicit fewer adverse drug reactions.

Reactions and transport:
1. Transport: Calcium [Endoplasmic Reticulum] => Calcium [Cytoplasm]; transporter: Inositol 1,4,5-trisphosphate receptor type 1 (ITPR1)
2. Histamine H1 receptor (Homo sapiens)_Gαq (Homo sapiens)_Guanosine diphosphate_Gβγ (Homo sapiens) (HRH1, GNAQ, GNB1, GNG2) => Histamine_Histamine H1 receptor (Homo sapiens) (HRH1) + Guanosine triphosphate_Gαq (Homo sapiens) (GNAQ) + Gβγ (GNB1, GNG2); in Cell Membrane
3. Water + phosphatidylinositol 4,5-bisphosphate => 1,2-diacyl-sn-glycerol + Inositol 1,4,5-trisphosphate; catalysed by 1-phosphatidylinositol 4,5-bisphosphate phosphodiesterase beta-1 (PLCB1); in Cell Membrane

Regulation:
[Guanosine triphosphate:Gαq] activates (+) Phospholipase C, beta 1
Histamine activates (+) [Histamine H1 receptor:Gαq:Guanosine diphosphate:Gβγ]
1,2-Diacyl-sn-glycerol activates (+) protein kinase C beta
Inositol 1,4,5-trisphosphate activates (+) Inositol 1,4,5-trisphosphate receptor type 1 (ITPR1)
protein kinase C beta activates (+) Nuclear factor NF-kappa-B p105 subunit (NFKB1)
Calcium activates (+) protein kinase C beta
Cyproheptadine inhibits (-) [Histamine:Histamine H1 receptor]

Linked pathways:
Mast Cells Release Histamine via Histamine

Proteins:
Gβ (GNB1, P62873); Protein kinase C beta type (PRKCB, P05771); Inositol 1,4,5-trisphosphate receptor type 1 (ITPR1, Q14643); Guanine nucleotide-binding protein G(q) subunit alpha (GNAQ, P50148); 1-phosphatidylinositol 4,5-bisphosphate phosphodiesterase beta-1 (PLCB1, Q9NQ66); Gγ (GNG2, P59768); Nuclear factor NF-kappa-B p105 subunit (NFKB1, P19838); Histamine H1 receptor (HRH1, P35367)

Metabolites:
1,2-diacyl-sn-glycerol; Calcium; Cyproheptadine; Guanosine diphosphate; Guanosine triphosphate; Histamine; Inositol 1,4,5-trisphosphate; Water; phosphatidylinositol 4,5-bisphosphate

References:
PMID 22035879, PMID 7913608, PMID 2174351, PMID 11118617, PMID 10760467, PMID 9628581, PMID 27108799, PMID 3095147, PMID 16710414, PMID 10833460, PMID 17974005

Pathway: Cyproheptadine H1-Antihistamine Action (SMP0059694, PW060636)